Organism: Homo sapiens
Source: CellChatDB v2

Ligand -> receptor pairs (+ joins subunits):
THY1 -> ADGRE2 (cell-cell contact; PMID 31462748)
ITGAV+ITGB1 -> ADGRE2 (cell-cell contact; PMID 31462748)
ITGAV+ITGB3 -> ADGRE2 (cell-cell contact; PMID 31462748)
CD55 -> ADGRE5 (cell-cell contact; PMID 31462748)
LPAR1 -> ADGRE5 (cell-cell contact; PMID 31462748)
LPAR2 -> ADGRE5 (cell-cell contact; PMID 31462748)
LPAR3 -> ADGRE5 (cell-cell contact; PMID 31462748)
THY1 -> ADGRE5 (cell-cell contact; PMID 31462748)
ITGAV+ITGB1 -> ADGRE5 (cell-cell contact; PMID 31462748)
ITGAV+ITGB3 -> ADGRE5 (cell-cell contact; PMID 31462748)
SFTPD -> ADGRE5 (cell-cell contact; PMID 31462748)

Ligand-side genes: CD55 (Complement decay-accelerating factor); ITGAV (Integrin alpha-V); ITGB1 (Integrin beta-1); ITGB3 (Integrin beta-3); LPAR1 (Lysophosphatidic acid receptor 1); LPAR2 (Lysophosphatidic acid receptor 2); LPAR3 (Lysophosphatidic acid receptor 3); SFTPD (Pulmonary surfactant-associated protein D); THY1 (Thy-1 membrane glycoprotein)
Receptor genes: ADGRE2 (Adhesion G protein-coupled receptor E2); ADGRE5 (Adhesion G protein-coupled receptor E5)

Signalling family: ADGRE signalling